ZNF554: pathway-derived functional interactions
Reactome functional interaction network. Organism: Homo sapiens.

ZNF554 is acted on by [expression control] CTCF, CTCFL.